Pathway: methylglyoxal degradation
Organism: Escherichia coli O8 (strain IAI1)

Class: Secondary metabolite metabolism

Sub-pathway: (R)-lactate from methylglyoxal
Step 2 of 2: Hydroxyacylglutathione hydrolase, gene gloB (ECIAI1_0220), UniProt B7M211, EC 3.1.2.6
  an S-(2-hydroxyacyl)glutathione + H2O = a 2-hydroxy carboxylate + glutathione + H(+) [RHEA:21864]
  Cofactors: Zn(2+)
  Function: Thiolesterase that catalyzes the hydrolysis of S-D-lactoyl-glutathione to form glutathione and D-lactic acid.
  Evidence for the pathway: by sequence model
